RHEA:48548: protein phosphatase methylesterase-1

Enzyme classification: EC 3.1.1.89, protein phosphatase methylesterase-1
Equation: [phosphatase 2A protein]-C-terminal L-leucine methyl ester + H2O = [phosphatase 2A protein]-C-terminal L-leucine + methanol + H(+)
Left side:
- [phosphatase 2A protein]-C-terminal L-leucine methyl ester: GENERIC:12135; reactive part C-terminal L-leucine methyl ester residue (CHEBI:90517)
- H2O [water]: CHEBI:15377; formula H2O, charge 0; SMILES O
Right side:
- [phosphatase 2A protein]-C-terminal L-leucine: GENERIC:12134; reactive part C-terminal L-leucine residue (CHEBI:90516)
- methanol: CHEBI:17790; formula CH4O, charge 0; SMILES CO
- H(+) [hydron]: CHEBI:15378; formula H, charge 1; SMILES [H+]
Reaction SMILES (left to right): *N[C@@H](CC(C)C)C(=O)OC.[H]O[H]>>*N[C@@H](CC(C)C)C(=O)[O-].CO.[H+]
Status: approved, chemically balanced.
Gene Ontology function: GO:0051723 protein methylesterase activity
Cross-references: MetaCyc RXN-12322

Enzymes curated in Swiss-Prot (22 proteins, 22 organisms):
- Homo sapiens (Human): PPME1, Protein phosphatase methylesterase 1 (Q9Y570; experimental; PMID:10318862, PMID:18394995)
- Aspergillus fumigatus (strain ATCC MYA-4609 / CBS 101355 / FGSC A1100 / Af293) (Neosartorya fumigata): ppe1, Protein phosphatase methylesterase 1 (Q4WKB2)
- Aspergillus nidulans (strain FGSC A4 / ATCC 38163 / CBS 112.46 / NRRL 194 / M139) (Emericella nidulans): ppe1, Protein phosphatase methylesterase 1 (Q5BGN7)
- Aspergillus oryzae (strain ATCC 42149 / RIB 40) (Yellow koji mold): ppe1, Protein phosphatase methylesterase 1 (Q2URJ0)
- Bos taurus (Bovine): PPME1, Protein phosphatase methylesterase 1 (Q58DN4)
- Caenorhabditis elegans: B0464.9, Probable protein phosphatase methylesterase 1 (Q9BIB3)
- Candida albicans (strain SC5314 / ATCC MYA-2876) (Yeast): PPE1, Protein phosphatase methylesterase 1 (Q5ALW7)
- Candida glabrata (strain ATCC 2001 / BCRC 20586 / JCM 3761 / NBRC 0622 / NRRL Y-65 / CBS 138) (Yeast) (Nakaseomyces glabratus): PPE1, Protein phosphatase methylesterase 1 (Q6FNL6)
- Cryptococcus deneoformans (strain B-3501A) (Cryptococcus neoformans var. neoformans serotype D): PPE1, Protein phosphatase methylesterase 1 (P0CO63)
- Cryptococcus deneoformans (strain JEC21 / ATCC MYA-565) (Cryptococcus neoformans var. neoformans serotype D): PPE1, Protein phosphatase methylesterase 1 (P0CO62)
- Debaryomyces hansenii (strain ATCC 36239 / CBS 767 / BCRC 21394 / JCM 1990 / NBRC 0083 / IGC 2968) (Yeast) (Torulaspora hansenii): PPE1, Protein phosphatase methylesterase 1 (Q6BZG3)
- Dictyostelium discoideum (Social amoeba): ppme1, Probable protein phosphatase methylesterase 1 (Q54TN3)
- Eremothecium gossypii (strain ATCC 10895 / CBS 109.51 / FGSC 9923 / NRRL Y-1056) (Yeast) (Ashbya gossypii): PPE1, Protein phosphatase methylesterase 1 (Q74Z47)
- Gibberella zeae (strain ATCC MYA-4620 / CBS 123657 / FGSC 9075 / NRRL 31084 / PH-1) (Wheat head blight fungus) (Fusarium graminearum): PPE1, Protein phosphatase methylesterase 1 (Q4IQC1)
- Kluyveromyces lactis (strain ATCC 8585 / CBS 2359 / DSM 70799 / NBRC 1267 / NRRL Y-1140 / WM37) (Yeast) (Candida sphaerica): PPE1, Protein phosphatase methylesterase 1 (Q6CQZ5)
- Mus musculus (Mouse): Ppme1, Protein phosphatase methylesterase 1 (Q8BVQ5)
- Neurospora crassa (strain ATCC 24698 / 74-OR23-1A / CBS 708.71 / DSM 1257 / FGSC 987): pme-1, Protein phosphatase methylesterase 1 (Q7SGG8)
- Pongo abelii (Sumatran orangutan) (Pongo pygmaeus abelii): PPME1, Protein phosphatase methylesterase 1 (Q5R4F9)
- Rattus norvegicus (Rat): Ppme1, Protein phosphatase methylesterase 1 (Q4FZT2)
- Saccharomyces cerevisiae (strain ATCC 204508 / S288c) (Baker's yeast): PPE1, Protein phosphatase methylesterase 1 (P38796)
- Schizosaccharomyces pombe (strain 972 / ATCC 24843) (Fission yeast): ppe1, Protein phosphatase methylesterase 1 (Q9P7D2)
- Yarrowia lipolytica (strain CLIB 122 / E 150) (Yeast) (Candida lipolytica): PPE1, Protein phosphatase methylesterase 1 (Q6CGE1)

Literature: PMID:10318862, PMID:18394995
